Automatic matches of the figure's words to Homo sapiens gene names (unchecked): MTOR, SESN2, MB

Caption: Autophagy, pyroptosis, and some classic signaling pathway. (1) Autophagy is under control of mTOR signaling and PINK1-parkin signaling. SESN2 signaling pathway upregulates autophagy through inhibiting mTOR or other mechanisms. Research indicate these signaling pathways have further impact on pyroptosis level. (2) STING senses DNA derived from damaged organelles or pathogens and get activated, which induces both pyroptosis and autophagy. Autophagy in turn negatively modulates STING activity and restricts overactivated pyroptosis.
Paper: Autophagy Regulation on Pyroptosis: Mechanism and Medical Implication in Sepsis. Ran Guo, et al. Mediators Inflamm. 2021;2021:9925059. PMC8253640, F2
Pathway figure: Autophagy Regulation on Pyroptosis: Mechanism and Medical Implication in Sepsis
